Text mining of the figure suggests these Homo sapiens genes: PAK1, ATG5, MTOR, ULK1, ATG101, ATG12, PIK3C3, SQSTM1, FOXO3

Caption: PAK1 in autophagy pathways. PAK1 regulates autophagy via direct or indirect regulation. Acetylation of PAK1 could phosphorylate ATG5 to inhibit its ubiquitination-dependent degradation to promote autophagy. In addition, PAK1-AKT-mTOR signaling is another key pathway that involved in PAK1-regulated autophagy. Moreover, PAK1-mediated autophagy-related genes expression is also contribute to autophagy regulation.
Paper: P21-Activated Kinase 1: Emerging biological functions and potential therapeutic targets in Cancer. Dahong Yao, et al. Theranostics. 2020;10(21):9741-9766. PMC7449905, F7
Pathway figure: PAK1 in autophagy pathways
